Relations of Homo sapiens B4GALNT3 in Comparative Toxicogenomics Database, through Pathway Commons
Pathway Commons computed the links between genes from records about chemicals. Many just mean that two genes share a chemical or a treatment in the cited papers.

B4GALNT3 is affected by 17beta-estradiol [PMID 31614463]; 8-Br-cAMP [PMID 22079614]; Aflatoxin B2 alpha [PMID 30157460]; CGP 52608 [PMID 28238834]; Licochalcone B [PMID 33647349]; N(alpha)-methyl-L-tryptophan [PMID 31054353]; N-methyl-4-phenylpyridinium [PMID 24810058]; aflatoxin B1 [PMID 27153756, 30157460]; aristolochic acid A [PMID 33212167]; benzo[a]pyrene [PMID 27901495, 30157460]; benzo[e]pyrene [PMID 30157460]; bisphenol A [PMID 31601247]; diazinon [PMID 22964155]; dicrotophos [PMID 28302478]; fulvestrant [PMID 31601247]; lead(0) [PMID 19921347]; methapyrilene [PMID 30157460]; sunitinib [PMID 31533062]; triclosan [PMID 30510588].
B4GALNT3 is in a complex with RORA.